Pathway figure: Perspective: Expanding Role of Cyclin Dependent Kinases in Cytokine Inducible Gene Expression
Paper: Perspective: Expanding Role of Cyclin Dependent Kinases in Cytokine Inducible Gene Expression. Allan R. Brasier. Cell Cycle. ;7(17):2661-2666. PMC3019574, F2
Text mining of the figure suggests these Homo sapiens genes: TNF, RELA, TNFRSF1A, CXCL8, IL6, IKBKB, IKBKG, CHUK

Caption: Schematic view of the TNF signaling pathway. Two pathways are activated downstream of liganded TNF, each required for NF-κB dependent activation. IKK mediates RelA translocation by phosphorylation of the IκBα inhibitor; PKAc responds to ROS generation to induce Ser276 phosphorylation. Phospho-Ser276 RelA is competent for P-TEFb association, a complex that activates IL-8 and other cytokine genes. This process involves RNA Pol II recruitment. By contrast, unphosphorylated RelA activates IκBα expression. Abbreviations: IKK, IκB kinase; TNFRI, TNF receptor-I.
